MNXR184388: reaction in the MetaNetX namespace

Reaction: S-adenosyl-L-homocysteine (MNXM1102167) = S-adenosyl-L-methionine (MNXM1363767) + xanthine (MNXM174)
Not balanced or not checked.
Compounds:
- S-adenosyl-L-homocysteine (MNXM1102167; chebi:57856), C14H20N6O5S, charge 0, SMILES NC1=NC=NC2=C1N=CN2[C@@H]1O[C@H](CSCC[C@H]([NH3+])C(=O)[O-])[C@@H](O)[C@H]1O
- S-adenosyl-L-methionine (MNXM1363767; chebi:59789), C15H23N6O5S, charge 1, SMILES C[S+](CC[C@H]([NH3+])C(=O)[O-])C[C@H]1O[C@@H](N2C=NC3=C2N=CN=C3N)[C@H](O)[C@@H]1O
- xanthine (MNXM174; chebi:17712), C5H4N4O2, charge 0, SMILES O=C1NC(=O)C2=C(NC=N2)N1

The same reaction in each source database:
- ModelSEED rxn42052: S-Adenosyl-L-methionine + XAN = S-Adenosyl-homocysteine + H+
